Reaction: 1-Acyl-sn-glycero-3-phosphocholine (MNXM1107998) + Carboxylate (MNXM739615) = phosphatidylcholine(1+) (MNXM726687) + H2O (WATER)
Not balanced or not checked.

The same reaction in each source database:
- KEGG: Phosphatidylcholine + H2O <=> 1-Acyl-sn-glycero-3-phosphocholine + Carboxylate

Names: phosphatidylcholine 2-acylhydrolase; phospholipase A2
EC numbers: 3.1.1.4 (phospholipase A2)
Source identifiers: KEGG R01313
MetaNetX MNXR147222
